Reaction: aniline dioxygenase
KEGG reaction R07700

[Equation]
Aniline + Oxygen <=> Catechol + Ammonia

[Compounds]
  Oxygen (C00007, O2)
  Ammonia (C00014, NH3)
  Catechol (C00090, C6H6O2)
  Aniline (C00292, C6H7N)

[Substrate-product pairs]
  Catechol / Aniline (RC01316)

[Pathways]
  Aminobenzoate degradation (map00627)
  Microbial metabolism in diverse environments (map01120)

[Enzymes]
  (EC 1.14.-.-)

[Comment]
  incomplete reaction (unidentified donor)
